# bta-miR-29a

Organism: Bos taurus
Source: miRTarBase
Content: experimentally tested microRNA to target interactions; genes are those of the organism named

Repressed targets with strong evidence (2):
- DNMT3A (DNA methyltransferase 3 alpha): Luciferase reporter assay; PMID 25656908
- DNMT3B (DNA methyltransferase 3 beta): Luciferase reporter assay; PMID 25656908
